Transport systems of one family in the Transporter Classification Database (β-Barrel Porins).

Porin P1
  Example: Porin P1 of Coxiella burnetii (AAM03442) [γ-Proteobacteria]
  Substrates: molecule
  Protein: ompP1 (Q83EK8) - Outer membrane protein P1 - Coxiella burnetii (strain RSA 493 / Nine Mile phase I) - 1 TMS - Cell outer membrane / Multi-pass membrane protein
  PMIDs: 12438349, 12704232, 16481504

Putative porin
  Example: Putative porin of Legionella longbeachae [γ-Proteobacteria]
  Substrates: molecule
  Protein: D1RGM0 - Putative uncharacterized protein - Legionella longbeachae D-4968 - 1 TMS

Putative porin
  Example: Putative porin of Polynucleobacter necessarius [β-Proteobacteria]
  Substrates: molecule
  Protein: A4SY99 - Putative uncharacterized protein - Polynucleobacter necessarius subsp. asymbioticus (strain DSM 18221 / CIP 109841 / QLW-P1DMWA-1)

Substrates: molecule

Name of this entry: The Coxiella Porin P1 (CPP1) Family (TC 1.B.43).